MNXR171030: 8-epi-inunolide synthase

Reaction: H(+) + 8alpha-hydroxygermacra-1(10),4,11(13)-trien-12-oate = 8-epi-inunolide + H2O
Mass and charge balanced.
Compounds:
- H(+) (MNXM1; mnx:PROTON), H, charge 1, SMILES [H+]
- 8alpha-hydroxygermacra-1(10),4,11(13)-trien-12-oate (MNXM746741; chebi:142490), C15H21O3, charge -1, SMILES C=C(C(=O)[O-])[C@H]1C/C=C(\C)CC/C=C(\C)C[C@@H]1O
- 8-epi-inunolide (MNXM746735; chebi:142470), C15H20O2, charge 0, SMILES C=C1C(=O)O[C@H]2C/C(C)=C/CC/C(C)=C/C[C@H]12
- H2O (WATER; mnx:WATER), H2O, charge 0, SMILES [H]O[H]
EC numbers: 1.14.14.170 (8-epi-inunolide synthase)

The same reaction in each source database:
- KEGG R12274: 8alpha-Hydroxygermacra-1(10),4,11(13)-trien-12-oate <=> 8-epi-Inunolide + H2O
- MetaCyc RXN-20050: 8alpha-hydroxy-germacra-1(10),4,11(13)-trien-12-oate + H+ => 8-epi-inunolide + H2O
- Rhea 58036: 8alpha-hydroxygermacra-1(10),4,11(13)-trien-12-oate + H(+) = 8-epi-inunolide + H2O
